iSFV_1184: Pyruvate Metabolism
Organism: Shigella flexneri 5 str. 8401
10 reactions and 18 genes.

1. Acetyl-CoA synthetase, EC 6.2.1.1
   Acetate + ATP + CoA => Acetyl-CoA + AMP + Diphosphate  (cytosol)
   Genes: acs [SFV_4142]
   Rhea 23179, 23178; KEGG R00235; MetaNetX MNXR95413

2. Acetaldehyde dehydrogenase (acetylating), EC 1.2.1.10
   Acetaldehyde + CoA + NAD+ <=> Acetyl-CoA + H+ + NADH  (cytosol)
   Genes: adhE [SFV_1253]
   Rhea 23290, 23291; KEGG R00228; MetaNetX MNXR95210

3. Pyruvate synthase
   CoA + 2 Flavodoxin semi oxidized + Pyruvate <=> Acetyl-CoA + CO2 + 2 Flavodoxin reduced + H+  (cytosol)
   Genes: (fldA [SFV_0647] and ydbK [SFV_1811]) or (fldB [SFV_2943] and ydbK [SFV_1811])
   MetaNetX MNXR103064

4. Phosphotransacetylase, EC 2.3.1.8
   Acetyl-CoA + Phosphate <=> Acetyl phosphate + CoA  (cytosol)
   Genes: pta [SFV_2364]
   Rhea 19521, 19523; KEGG R00230; MetaNetX MNXR103319

5. Acetate kinase, EC 2.7.2.15, 2.7.2.1
   Acetate + ATP <=> Acetyl phosphate + ADP  (cytosol)
   Genes: tdcD [SFV_3156] or ackA [SFV_2363] or purT [SFV_1851]
   Rhea 11354, 11355; KEGG R00315; MetaNetX MNXR95269

6. Alcohol dehydrogenase (ethanol), EC 1.1.1.71, 1.1.1.1
   Ethanol + NAD+ <=> Acetaldehyde + H+ + NADH  (cytosol)
   Genes: adhE [SFV_1253]
   Rhea 25292, 25290; KEGG R00754; MetaNetX MNXR95725

7. D-lactate dehydrogenase, EC 1.1.1.28
   D-Lactate + NAD+ <=> H+ + NADH + Pyruvate  (cytosol)
   Genes: dld [SFV_2209] or ldhA [SFV_1805]
   Rhea 16370, 16371; KEGG R00704; MetaNetX MNXR101037

8. Pyruvate formate lyase, EC 2.3.1.54
   CoA + Pyruvate => Acetyl-CoA + Formate  (cytosol)
   Genes: (pflA [SFV_0902] and pflB [SFV_0903]) or (pflA [SFV_0902] and tdcE [SFV_3155]) or (pflD [SFV_4020] and pflC [SFV_4021]) or ((pflA [SFV_0902] and pflB [SFV_0903]) and yfiD [SFV_2642])
   Rhea 11847, 11845; KEGG R00212; MetaNetX MNXR102514

9. Pyruvate flavodoxin oxidoreductase, EC 1.2.7.-, 1.2.7.1
   CoA + Flavodoxin (oxidized) - obsolete + H+ + Pyruvate => Acetyl-CoA + CO2 + Flavodoxin (reduced) - obsolete  (cytosol)
   Genes: (fldA [SFV_0647] and ydbK [SFV_1811]) or (fldB [SFV_2943] and ydbK [SFV_1811])
   KEGG R10866; MetaNetX MNXR102515

10. Oxaloacetate decarboxylase, EC 4.1.1.3, 1.1.1.38, 1.1.1.40
   H+ + Oxaloacetate => CO2 + Pyruvate  (cytosol)
   Genes: eda [SFV_1852]
   Rhea 15641, 15642; KEGG R00217; MetaNetX MNXR102097